# AML1-ETO fusion
KEGG variant 861v2, Homo sapiens
Type: 
Gene: RUNX1  RUNX family transcription factor 1

Variations:
* translocation t(8;21)(q22;q22)

Networks:
* Transcription (cancer) (nt06240)
* Acute myeloid leukemia (nt06275)

Diseases:
* Acute myeloid leukemia (H00003)

References:
* Scandura JM et al. Transcription factor fusions in acute leukemia: variations on a theme. Oncogene 21:3422-44 (2002) doi:10.1038/sj.onc.1205315
* Steffen B et al. The molecular pathogenesis of acute myeloid leukemia. Crit Rev Oncol Hematol 56:195-221 (2005) doi:10.1016/j.critrevonc.2004.10.012
* Saultz JN and Garzon R. Acute Myeloid Leukemia: A Concise Review. J Clin Med 5:E33 (2016) doi:10.3390/jcm5030033
